SynGO synapse annotation of Sema7a
GO-CAM causal activity model. Organism: Mus musculus.
Rationale: Figure 4b-e: immunofluorescence imaging of Sema7A in cultured thalamic neurons showed partial co-localization with GAD67 (inhibitory synapse marker protein) but not VGLUT2 (excitatory synapse marker protein). Figure 4f,g: immunogold EM confirmed presynaptic localization of Sema7a.. Experimental description: M&M: "EM. P9 mice were perfused with 2% paraformaldehyde and 2% glutaraldehyde; L4 in S1 was dissected and processed for postembedding immunogold EM using a freeze substitution protocol"
Gene products: Sema7a

Annotated activities:
1. activity of Sema7a [cell-based assay, confocal microscopy, electron microscopy, immunodetection assay: PMID 25201975]
   occurs in: presynapse (part of GABA-ergic synapse (part of dorsal plus ventral thalamus)) [PMID 25201975]